TBCC: innate immunity interactions
Curated in InnateDB. Organism: Homo sapiens.

- APP physically associates with TBCC (physical association). protein array, PMID 21832049